Pla2g12b (MGI:MGI:1917086)
Organism: Mus musculus
Type: Gene Ontology causal activity model

Annotated activities:
- Pla2g12b acts causally upstream of or within triglyceride homeostasis (occurs in liver) [mutant phenotype: PMID 22912808]
- Pla2g12b has no recorded molecular function [no data found: GO_REF:0000015]
- Pla2g12b acts causally upstream of or within low-density lipoprotein particle remodeling (occurs in liver) [direct assay: PMID 27471003]
- Pla2g12b acts causally upstream of or within cholesterol homeostasis [mutant phenotype: PMID 22912808]
Other statements:
- Pla2g12b has no recorded location [no data found: GO_REF:0000015]